Source: MetaCrop pathway diagram (crop plants)
Compartment: cytosol

Processes:
1. ATP + L-methionine => P + PP + S-adenosyl-L-methionine
   catalysed by: methionine adenosyltransferase (EC 2.5.1.6)
2. S-adenosyl-L-methionine => CH3 + S-adenosyl-L-homocysteine
   catalysed by: 2.1.1.-
3. S-adenosyl-L-homocysteine <=> adenosine + L-homocysteine
   catalysed by: EC 3.3.1.1 (now EC 3.13.2.1)
4. 5-methyltetrahydrofolate + L-homocysteine => tetrahydrofolate + L-methionine
   catalysed by: methionine synthase (EC 2.1.1.13)

The pathway described above is: Methionine recycling
